3-deoxy-D-manno-octulosonate biosynthesis in Acidithiobacillus ferrooxidans (strain ATCC 53993 / BNL-5-31) (Leptospirillum ferrooxidans (ATCC 53993))

Class: Carbohydrate biosynthesis

Sub-pathway: 3-deoxy-D-manno-octulosonate from D-ribulose 5-phosphate
Step 2 of 3: 2-dehydro-3-deoxyphosphooctonate aldolase, gene kdsA (Lferr_0974), UniProt B5EPM6, EC 2.5.1.55
  D-arabinose 5-phosphate + phosphoenolpyruvate + H2O = 3-deoxy-alpha-D-manno-2-octulosonate-8-phosphate + phosphate [RHEA:14053]
  Location: Cytoplasm
  Evidence for the pathway: by sequence model
